phosphoramide mustard
Mus musculus, Comparative Toxicogenomics Database, MeSH C030090

Phosphoramide mustard results in increased expression of protein:
- H2ax (PMID 21439308)
